MNXR139860: reaction in the MetaNetX namespace

Reaction: 2-Amino-5-epi-valiolone (MNXM164105) = 2-Aminovalienone (MNXM165863)
Not balanced or not checked.
Compounds:
- 2-Amino-5-epi-valiolone (MNXM164105; chebi:176917), C7H13NO5, charge 0, SMILES NC1C(=O)C[C@@](O)(CO)[C@@H](O)[C@@H]1O
- 2-Aminovalienone (MNXM165863; chebi:176924), C7H11NO4, charge 0, SMILES NC1C(=O)C=C(CO)[C@@H](O)[C@@H]1O

The same reaction in each source database:
- KEGG R11252: 2-Amino-5-epi-valiolone <=> 2-Aminovalienone
